EC 6.4.1.3, propionyl-CoA carboxylase (SABIO-RK enzyme)
Other names: propanoyl-CoA:carbon-dioxide ligase (ADP-forming); propionyl coenzyme A carboxylase
Class: Ligases > Forming carbon-carbon bonds > Forming carbon-carbon bonds

Reactions measured:
- ATP + Hydrogencarbonate + Propanoyl-CoA <-> ADP + Phosphate + (S)-2-Methyl-3-oxopropanoyl-CoA
- ATP + Hydrogencarbonate + Butanoyl-CoA <-> ADP + Phosphate + (S)-2-Ethyl-3-oxopropanoyl-CoA